MX2 (Homo sapiens): relations recorded in Comparative Toxicogenomics Database
Gene-to-gene relations here were derived automatically, often by joining two papers through a shared chemical. They need not mean that one gene acts on the other.

MX2 has its expression controlled by IFNA1 [PMID 20370541]; IFNA13 [PMID 20370541].
MX2 is affected by (-)-epigallocatechin 3-gallate [PMID 22079256]; 17beta-estradiol [PMID 19484750, 21185374]; 2,2',4,4'-Tetrabromodiphenyl ether [PMID 23146750, 27291303]; CGP 52608 [PMID 28238834]; N(alpha)-methyl-L-tryptophan [PMID 31054353]; N,N,N',N'-tetrakis(2-pyridylmethyl)ethylenediamine [PMID 19013360]; Resveratrol [PMID 23557933]; S-(1,2-dichlorovinyl)-L-cysteine [PMID 35811015]; all-trans-retinoic acid [PMID 15498508, 33167477]; alpha phellandrene [PMID 25075043]; amphotericin B [PMID 28534445]; benzene [PMID 33064461]; benzo[a]pyrene [PMID 20106945, 23735875, 27901495, 30157460]; bisphenol A [PMID 37244401]; cadmium atom [PMID 35301059]; cyclophosphamide [PMID 17403535]; dexamethasone [PMID 25047013]; diazinon [PMID 22964155]; doxorubicin [PMID 29803840]; formaldehyde [PMID 28937961]; irinotecan [PMID 15956246]; lipopolysaccharide [PMID 22235868, 24056979, 26582142, 28070326, 35811015]; methotrexate [PMID 24449571]; methyl methanesulfonate [PMID 23649840]; methylarsonous acid [PMID 23876855].
MX2 is affected by nickel atom [PMID 23195993, 24768652, 25583101]; paracetamol [PMID 17202762, 26690555]; perfluorooctanoic acid [PMID 37738295]; potassium chromate [PMID 22079256]; silicon dioxide [PMID 22300531]; sodium arsenite [PMID 23876855]; tamibarotene [PMID 15498508]; temozolomide [PMID 31758290]; testosterone enanthate [PMID 17440010]; tofacitinib [PMID 25487280]; urethane [PMID 28818685]; valproic acid [PMID 23179753, 24935251, 25979313, 29154799]; zidovudine [PMID 20370541]; zinc sulfate [PMID 19013360].
MX2 is in a complex with RORA.